pyridoxal phosphatase
KEGG ortholog K28853
Symbol: ybhA
EC: 3.1.3.74

## Reactions catalysed
- Pyridoxal phosphate + H2O <=> Pyridoxal + Orthophosphate (R00173)

## Pathways
- Vitamin B6 metabolism (map00750)
- Metabolic pathways (map01100)

## Genes in model organisms
- Escherichia coli K-12 MG1655: ybhA
